Drug: Pentastarch (USAN)
KEGG drug D06454
Also called: Pentaspan (TN)

[Efficacy]
- Plasma volume expander

[Comment]
- Leukopheresis adjunct (red cell sedimenting agent)

[Cross-references]
- CAS: 9005-27-0
- PubChem: 47208110
